choline biosynthesis III (MetaCyc pathway; reactions matched in BKMS-react)

- choline-phosphate cytidylyltransferase (EC 2.7.7.15) [Homo sapiens PCYT1A, PCYT1B; Mus musculus Pcyt1a, Pcyt1b; Saccharomyces cerevisiae S288C PCT1; Arabidopsis thaliana CCT1, CCT2]; N-methylphosphoethanolamine cytidylyltransferase (EC 2.7.7.57): CTP + phosphocholine = diphosphate + CDP-choline
   note: natural substrates
   ids: KEGG R01890; MetaCyc 2.7.7.15-RXN; SABIO-RK 1949; BRENDA BR47864
- ethanolaminephosphotransferase (EC 2.7.8.1) [Homo sapiens CEPT1, SELENOI; Mus musculus Cept1, Selenoi; Saccharomyces cerevisiae S288C EPT1; Arabidopsis thaliana AAPT1, AAPT2]; diacylglycerol cholinephosphotransferase (EC 2.7.8.2) [Homo sapiens CEPT1, CHPT1; Mus musculus Cept1, Chpt1; Saccharomyces cerevisiae S288C CPT1, EPT1; Arabidopsis thaliana AAPT1, AAPT2]: CDP-choline + 1,2-diacyl-sn-glycerol = CMP + a phosphatidylcholine
   note: natural substrates
   ids: KEGG R01321; MetaCyc RXN-5781; SABIO-RK 1535; BRENDA BR47989
- phospholipase D (EC 3.1.4.4) [Homo sapiens ENPP2, PLD1, PLD2; Mus musculus Enpp2, Pld1, Pld2; Saccharomyces cerevisiae S288C SPO14; Arabidopsis thaliana PLDALPHA1, PLDALPHA2, PLDALPHA3, PLDALPHA4, PLDBETA1, PLDBETA2, PLDDELTA, PLDGAMMA1, PLDGAMMA2, PLDGAMMA3, PLDZETA1, PLPZETA2]; sphingomyelin phosphodiesterase D (EC 3.1.4.41): a phosphatidylcholine + H2O = choline + a phosphatidate
   note: natural substrates
   ids: KEGG R01310; MetaCyc PHOSCHOL-RXN; SABIO-RK 1525; BRENDA BR15961
Gene names in square brackets are Swiss-Prot proteins with that EC number.